Organism: Staphylococcus aureus (strain N315)

Sub-pathway: 5-aminolevulinate from L-glutamyl-tRNA(Glu)
Step 1 of 2: Glutamyl-tRNA reductase, gene hemA (SA1496), UniProt P64331, EC 1.2.1.70
  (S)-4-amino-5-oxopentanoate + tRNA(Glu) + NADP(+) = L-glutamyl-tRNA(Glu) + NADPH + H(+) [RHEA:12344]
  Evidence for the pathway: by sequence model
Step 2 of 2: Glutamate-1-semialdehyde 2,1-aminomutase 1, gene hemL1 (SA1491), UniProt P99096, EC 5.4.3.8
  (S)-4-amino-5-oxopentanoate = 5-aminolevulinate [RHEA:14265]
  Cofactors: pyridoxal 5'-phosphate
  Location: Cytoplasm
  Evidence for the pathway: by sequence model
Step 2 of 2: Glutamate-1-semialdehyde 2,1-aminomutase 2, gene hemL2 (SA1681), UniProt Q7A4T5, EC 5.4.3.8
  (S)-4-amino-5-oxopentanoate = 5-aminolevulinate [RHEA:14265]
  Cofactors: pyridoxal 5'-phosphate
  Location: Cytoplasm
  Evidence for the pathway: by sequence model

Sub-pathway: coproporphyrinogen-III from 5-aminolevulinate
Step 1 of 4: Delta-aminolevulinic acid dehydratase, gene hemB (SA1492), UniProt P64334, EC 4.2.1.24
  2 5-aminolevulinate = porphobilinogen + 2 H2O + H(+) [RHEA:24064]
  Cofactors: Zn(2+)
  Function: Catalyzes an early step in the biosynthesis of tetrapyrroles. Binds two molecules of 5-aminolevulinate per subunit, each at a distinct site, and catalyzes their condensation to form porphobilinogen (By similarity).
Step 2 of 4: Porphobilinogen deaminase, gene hemC (SA1494), UniProt P64341, EC 2.5.1.61
  4 porphobilinogen + H2O = hydroxymethylbilane + 4 NH4(+) [RHEA:13185]
  Cofactors: dipyrromethane
  Evidence for the pathway: by sequence model
Step 4 of 4: Uroporphyrinogen decarboxylase, gene hemE (SA1652), UniProt P67420, EC 4.1.1.37
  uroporphyrinogen III + 4 H(+) = coproporphyrinogen III + 4 CO2 [RHEA:19865]
  Location: Cytoplasm
  Evidence for the pathway: by sequence model

Pathway: protoporphyrin-IX biosynthesis (porphyrin-containing compound metabolism) in Staphylococcus aureus (strain N315).
